Drug: Volixibat (USAN/INN)
KEGG drug D11007

[Properties]
Formula: C38H51N3O12S2
Exact mass: 805.2914
Mol weight: 805.96

[Efficacy]
Hepatoprotectant

[Comment]
Treatment of gastrointestinal, metabolic and liver disease
Chemical structure group: DG02830

[Cross-references]
CAS: 1025216-57-2
PubChem: 342581843
